Organism: Homo sapiens

Regulation collected from pathway and interaction resources:
TRRAP (Transformation/transcription domain-associated protein) acts on [this gene product] [HINT, HPRD, PhosphoPoint, SPIKE; PMID 11839798, 12963728, 35271311, 17145710]
ATR (Serine/threonine-protein kinase ATR) acts on [this gene product] [SPIKE; PMID 17478428]
CDK9 (Cyclin-dependent kinase 9) activates [this gene product] [SIGNOR; PMID 21699904]
H2AX+MDC1 complex activates [this gene product] [SPIKE; PMID 16904321]
MAP3K8 (Mitogen-activated protein kinase kinase kinase 8) acts on [this gene product] [PhosphoPoint, SPIKE; PMID 17145710]
hsa-miR-206 targets the mRNA of [this gene product] [miRTarBase; PMID 23728344]
hsa-miR-216a-3p targets the mRNA of [this gene product] [miRTarBase; PMID 32401366]
Small molecules without a cited paper, each acts on [this gene product]: 6918837 [CancerDrugsDB]
Binding partners, no direction known: ARHGDIA [HPRD, SPIKE; PMID 16169070]; DMAP1 [HINT, InnateDB, SPIKE; PMID 12963728, 33961781, 38331872, 14966270, 17145710]; EWSR1 [HPRD, SPIKE; PMID 16189514, 16713569]; ING3 [InnateDB, SPIKE; PMID 14966270, 17145710]; INO80E [HINT, SPIKE; PMID 16230350, 18922472, 21303910, 17145710]; KAT5 [InnateDB, SPIKE; PMID 14966270, 17145710]; MORF4L1 [InnateDB, SPIKE; PMID 14966270, 17145710]; MRGBP [HINT, HPRD, SPIKE; PMID 12963728, 15647280, 16230350, 17145710]; RELA [CancerCellMap, HPRD; PMID 14743216]; RELB [NetPath, SPIKE, Wang; PMID 14743216, 17145710]; RUVBL1 [HINT, HPRD, SPIKE; PMID 12963728, 16230350, 33961781, 35271311, 11839798, 17145710]; RUVBL2 [HINT, SPIKE; PMID 12963728, 16230350, 18026119, 33961781, 35271311, 17145710]; SMARCA4 [HINT, HPRD, SPIKE; PMID 15985610, 32001526, 35271311, 35477757, 36496390, 9845365, 17145710]; SMARCB1 [HINT, SPIKE; PMID 30108113, 31759698, 32001526, 33961781, 34591612, 35271311, 36496390, 17145710]; SMARCC1 [HINT, SPIKE; PMID 24421395, 35271311, 17145710]; SMARCC2 [HINT, SPIKE; PMID 33961781, 35271311, 17145710]; SMARCD1 [HINT, SPIKE; PMID 33961781, 34591612, 35271311, 17145710]; YY1 [HINT, IntAct; PMID 18026119, 35271311]; ZNHIT1 [HINT, SPIKE; PMID 15647280, 16230350, 33961781, 17145710]

Intercellular roles and location: intracellular
NetPath pathways: Tumor necrosis factor (TNF) alpha

Target: ACTL6A
Identifier: O96019
Protein name: Actin-like protein 6A